Curated chemical-gene interactions, Comparative Toxicogenomics Database
Organism: organism not stated

Interactions in context:
- [the compound binds to and results in decreased activity of EDNRA protein] inhibits the reaction [EDN1 protein results in increased abundance of Superoxides] (PMID 12600921)
- the compound binds to and results in decreased activity of EDNRA protein (PMID 10877991, 11994508, 12600921)

Effects on cell and tissue processes:
- the compound results in decreased cell population proliferation, in Ovary, Cell Line, Tumor (PMID 21275367)
- the compound results in decreased cell population proliferation, in Cervix Uteri, Cell Line, Tumor (PMID 21275367)

Compound: Atrasentan (MeSH D000077868)
